GLMN: pathway-derived functional interactions
Reactome functional interaction network. Organism: Homo sapiens.

GLMN is functionally linked, without direction, to [same complex] CUL7, FBXW8, RBX1, SKP1.